# Double Holliday junction resolution
KEGG network element N01448, Homo sapiens
Type: Reference

Definition
SLX == MUS81+EME1 == GEN1

Steps
1) SLX (SLX1A+SLX1B+SLX4) forms a complex with MUS81+EME1.
2) MUS81+EME1 forms a complex with GEN1.

Genes
* SLX1A; SLX1 homolog A, structure-specific endonuclease subunit (GeneID 548593)
* SLX1B; SLX1 homolog B, structure-specific endonuclease subunit (GeneID 79008)
* SLX4; SLX4 structure-specific endonuclease subunit (GeneID 84464)
* MUS81; MUS81 structure-specific endonuclease subunit (GeneID 80198)
* EME1; essential meiotic structure-specific endonuclease 1 (GeneID 146956)
* GEN1; GEN1 Holliday junction 5' flap endonuclease (GeneID 348654)

Network maps
* Double-strand break repair (nt06506)

Pathways
* Fanconi anemia pathway (hsa03460)

References
* Scully R et al. DNA double-strand break repair-pathway choice in somatic mammalian cells. Nat Rev Mol Cell Biol 20:698-714 (2019) doi:10.1038/s41580-019-0152-0
* Sarbajna S et al. Roles of SLX1-SLX4, MUS81-EME1, and GEN1 in avoiding genome instability and mitotic catastrophe. Genes Dev 28:1124-36 (2014) doi:10.1101/gad.238303.114
* Mota MBS et al. DNA damage response and repair in perspective: Aedes aegypti, Drosophila melanogaster and Homo sapiens. Parasit Vectors 12:533 (2019) doi:10.1186/s13071-019-3792-1
